Reaction: Reduced acceptor (MNXM1102419) + formaldehyde (MNXM1364673) + Protein lysine (MNXM729229) = Protein N6-methyl-L-lysine (MNXM741639) + Acceptor (MNXM8975) + H2O (WATER)
Not balanced or not checked.

The same reaction in each source database:
- KEGG: Protein N6-methyl-L-lysine + Acceptor + H2O <=> Protein lysine + Formaldehyde + Reduced acceptor

Names: protein N6-methyl-L-lysine:acceptor oxidoreductase (demethylating); [histone-H3]-N(6),N(6)-dimethyl-L-lysine(4) FAD-dependent demethylase
EC numbers: 1.14.99.66 ([histone-H3]-N(6),N(6)-dimethyl-L-lysine(4) FAD-dependent demethylase)
Source identifiers: KEGG R12464
MetaNetX MNXR163861
